Curated chemical-gene interactions, Comparative Toxicogenomics Database
Organism: Homo sapiens

The compound results in increased expression of mRNA:
- CCL5, CXCL10, CXCL11 (PMID 19879285)

The compound results in increased secretion of protein:
- CXCL8, IL5 (PMID 19879285)

Compound: 3-aminofluoranthene (MeSH C046693)
